Relations of Homo sapiens DUT in PhosphoSitePlus, through Pathway Commons

DUT has its phosphorylation controlled by CDK1 [PMID 8631817, 12799180, 16964243, 18212344, 18234856, 19362540 and 32 more].